5-(carboxymethoxy)uridine biosynthesis (MetaCyc pathway)

2 reactions in ModelSEED biochemistry, ordered through shared intermediates.

1. S-Adenosyl-L-methionine + Prephenate => H2O + Phenylpyruvate + Cx-SAM
  unnamed reaction, rxn40807
2. Cx-SAM + 5-HYDROXYU34-TRNA <=> S-Adenosyl-homocysteine + H+ + 5-oxyacetylU34-tRNA
  unnamed reaction, rxn41097

Classes: Nucleic Acid Processing; Macromolecule Modification